UGUA element
Signalling relations curated in SPIKE. Organism: Homo sapiens.

- Upstream: CF I activates (+) UGUA element by physical interaction [Brown 2003, PMID 14690600]